# coiled-coil domain containing protein 68
KEGG ortholog K25398
Symbol: CCDC68

Functional classification:
  KEGG Orthology (KO) > Brite Hierarchies > Protein families: signaling and cellular processes > Cilium and associated proteins
  Cilium and associated proteins > Primary cilia and associated proteins > Other primary cilia associated proteins

Genes in model organisms:
  Homo sapiens (human): CCDC68
  Mus musculus (house mouse): Ccdc68
  Rattus norvegicus (rat): Ccdc68

References:
  Eichmuller S et al. Serological detection of cutaneous T-cell lymphoma-associated antigens. Proc Natl Acad Sci U S A 98:629-34 (2001) PMID:11149944
